# SGMS1, sphingomyelin synthase 1 (Homo sapiens)

Lipid-related gene in the LIPID MAPS Proteome Database (LMP002427). Gene ID 259230. UniProt Q86VZ5.

Synonyms: MOB; MOB1; SMS1; TMEM23; hmob33
Map Location: 10q11.2
Summary: The protein encoded by this gene is predicted to be a five-pass transmembrane protein. This gene may be predominately expressed in brain. [provided by RefSeq, Jul 2008]
KEGG pathways: Sphingolipid metabolism
BioCyc pathways: sphingomyelin metabolism
Reactome pathways: Sphingolipid de novo biosynthesis
GO process: cellular response to lipopolysaccharide (IEA); cellular response to tumor necrosis factor (IEA); inflammatory response (IEA); negative regulation of extrinsic apoptotic signaling pathway (IEA); positive regulation of gene expression (IEA)
GO component: integral component of membrane (IEA)
Domains: Sphingomyelin synthase-like domain; Sterile alpha motif domain; Sterile alpha motif, type 1; Sterile alpha motif/pointed domain